ALDH5A1 (Homo sapiens): relations recorded in KEGG
Pathway Commons derived these pairs by rule from the database's reactions. Any PMIDs belong to those reactions, and may not test the pair.

ALDH5A1 catalyses a step that follows the step catalysed by BBOX1; PLOD1; PLOD2; PLOD3; TMLHE.